MNXR161736: Phospholipid: diacylglycerol acyltransferase (14:0/16:1(9Z)/16:1(9Z))

Reaction: 1,2-Diacyl-sn-glycerol(14:0/16:1(9Z)) (MNXM1091499) + Phosphatidylethanolamine(20:5(5Z,8Z,11Z,14Z,17Z)/16:1(9Z)) (MNXM1093901) = 1-20:5(5Z,8Z,11Z,14Z,17Z)-2-lysophosphatidylethanolamine (MNXM1091657) + Triacylglycerol (14:0/16:1(9Z)/16:1(9Z)) (MNXM1094160)
Not balanced or not checked.
Compounds:
- 1,2-Diacyl-sn-glycerol(14:0/16:1(9Z)) (MNXM1091499; biggM:12dgr1401619Z)
- Phosphatidylethanolamine(20:5(5Z,8Z,11Z,14Z,17Z)/16:1(9Z)) (MNXM1093901; biggM:pe205n31619Z)
- 1-20:5(5Z,8Z,11Z,14Z,17Z)-2-lysophosphatidylethanolamine (MNXM1091657; biggM:1agpe205)
- Triacylglycerol (14:0/16:1(9Z)/16:1(9Z)) (MNXM1094160; biggM:tag1401619Z1619Z)

The same reaction in each source database:
- BiGG PLDAGAT_MYRS_HDE_HDE_PE_14_c (Phospholipid: diacylglycerol acyltransferase (14:0/16:1(9Z)/16:1(9Z))): 1-20:5(5Z,8Z,11Z,14Z,17Z)-2-lysophosphatidylethanolamine + Triacylglycerol (14:0/16:1(9Z)/16:1(9Z)) = 1,2-Diacyl-sn-glycerol(14:0/16:1(9Z)) + Phosphatidylethanolamine(20:5(5Z,8Z,11Z,14Z,17Z)/16:1(9Z))
